Possible Homo sapiens genes, matched automatically to the figure's text: NODAL, IDS, GATA2, ASCL2, SMAD7, FGF8

Caption: Model of Nodal-Smad2 signaling regulation of the BMP pluripotency pathway in mouse ES cells. Nodal-Smad2 signaling regulates a significant number of genes in undifferentiated ES cells. Positively regulated targets include genes characteristic of the mesendoderm developmental lineage. Genes negatively regulated by Nodal signaling include some trophoblast markers; the mechanism of this regulation remains to be determined. The regulation of Id gene expression by Nodal-Smad2 is indirect, via the BMP signaling pathway. The transcriptional regulation of Smad7 by Nodal signaling is the major contributor to the modulation of the BMP signaling pathway. BMP pathway activation and Id gene expression are essential components to maintain ES cell pluripotency.
Paper: Nodal Signaling Regulates the Bone Morphogenic Protein Pluripotency Pathway in Mouse Embryonic Stem Cells. Katherine E. Galvin, et al. J Biol Chem. 2010 Jun 25;285(26):19747-19756. PMC2888385, FIGURE 6
Pathway figure: Nodal-Smad2 signaling regulation of the BMP pluripotency pathway in mouse ES cells
